Pathway figure: Significant Genes Associated with Mortality and Disease Progression in Grade II and III Glioma
Paper: Significant Genes Associated with Mortality and Disease Progression in Grade II and III Glioma. Bo Mi Choi, et al. Biomedicines. 2024 Apr;12(4). PMC11048596, F4
Possible Homo sapiens genes, matched automatically to the figure's text: 100187907, BMP2, FSTL1, CER1, RPS12, PTPRC, RPSA, TLR7, CD2, SPN

Caption: Bioinformatics network analysis visualizing the interactions between eight significant genes identified in this study (CER1, FRAT1, FSTL1, RPSA, BMP2, RPL18A, RPL19, and RPS12) and genes that are potentially involved in regulating the immune microenvironment and serve as independent prognostic markers for LGG (CD2, SPN, IL18, PTPRC, GZMA, and TLR7). The network was generated using Cytoscape with functional GO terms and biological pathways enrichment. CER1, cerberus 1; FRAT1, FRAT regulator of WNT signaling pathway 1; FSTL1, follistatin-like 1; RPSA, ribosomal protein SA; BMP2, bone morphogenetic protein 2; RPL18A, ribosomal protein L18A; RPL19, ribosomal protein L19; RPS12, ribosomal protein S12; LGG, lower-grade glioma; SPN, sialophorin; IL, interleukin; PTPRC; protein tyrosine phosphatase receptor type C; GZMA, granzyme A; TLR7, Toll-like receptor 7; GO, gene ontology
